The Phage P22 Injectisome (P22 Injectisome) Family (TC 1.A.45)

Transporter Classification Database family. Class 1: Channels/Pores; subclass 1.A: α-Type Channels.

Phage P22 of Salmonella typhimurium ejects four proteins, gp7, gp16, gp20 and gp26. These proteins are ejected from the phage virion into the bacterial cell after absorption. Mutants lacking gp7 or gp20 still eject the other proteins, but gp16- cells do not eject gp7 (Israel, 1977). These four proteins may play a role in DNA ejection.

gp20 is a soluble protein of 457 aas with no strikingly hydrophobic regions, but several strong peaks of amphipathicity, three at residues 70-170, and two more at residues 350 and 400 when the angle is set at 100&730; for an α-helix. gp16 (609 aas) exhibits three N-terminal peaks of hydrophobicity (residues 70-190) plus one C-terminal peak at residue position 550. It is membrane bound and could form the transmembrane channel. gp26 (P35837) is a packaged DNA stabilization protein, and gp7, like gp16 and gp20, is a DNA transfer protein.

The reaction catalyzed by gp7, gp16 and gp20 is:

DNAout (in phage capsid) → DNA (in bacterial cell cytoplasm)

Recent studies have shown that gp16 alone forms channels in lipid bilayers that transport fluorescent dyes and DNA (Perez et al. 2009). Moreover, gp7 and gp20 accompany the phage DNA into the E. coli cytoplasm and may be required for DNA cyclization to form circular DNA from linear DNA. All three of these proteins are basic and bind DNA nonspecifically.

The proton motive force is required for DNA entry into the cell, and possibly, the positively charged proteins, coating the DNA, neutralize the negative charges in the DNA, allowing the nucleoprotein complex to enter the cytoplasm by electrophoresis. gp26 may play a role in transport of the complex across the outer membrane, possibly by forming a channel or serving as a receptor.